MNXR115850: D-lactate dehydrogenase (quinone)

Reaction: (R)-lactate (MNXM1371362) + a ubiquinone (MNXM731778) = pyruvate (MNXM23) + a ubiquinol (MNXM732273)
Not balanced or not checked.
Compounds:
- (R)-lactate (MNXM1371362; chebi:16004), C3H5O3, charge -1, SMILES C[C@@H](O)C(=O)[O-]
- a ubiquinone (MNXM731778; metacycM:Ubiquinones), C14H17O4*, charge 0, SMILES [*]C/C(C)=C/CC1=C(C)C(=O)C(OC)=C(OC)C1=O
- pyruvate (MNXM23; chebi:15361), C3H3O3, charge -1, SMILES CC(=O)C(=O)[O-]
- a ubiquinol (MNXM732273; metacycM:Ubiquinols), C14H19O4*, charge 0, SMILES [*]C/C(C)=C/CC1=C(C)C(O)=C(OC)C(OC)=C1O
EC numbers: 1.1.5.12 (D-lactate dehydrogenase (quinone))

The same reaction in each source database:
- MetaCyc DLACTDEHYDROGFAD-RXN: a ubiquinone + (R)-lactate => a ubiquinol + pyruvate
- ModelSEED rxn45887: D-Lactate + Ubiquinones = Pyruvate + Ubiquinols
